RAB42 (Homo sapiens): relations recorded in Comparative Toxicogenomics Database
Gene-to-gene relations here were derived automatically, often by joining two papers through a shared chemical. They need not mean that one gene acts on the other.

RAB42 is affected by CGP 52608 [PMID 28238834]; S-(1,2-dichlorovinyl)-L-cysteine [PMID 35811015]; aflatoxin B1 [PMID 30157460]; all-trans-retinoic acid [PMID 23724009]; atrazine [PMID 22378314]; benzo[a]pyrene [PMID 27901495]; bisphenol A [PMID 30903817]; cadmium atom [PMID 23369406]; caffeine [PMID 35688186]; cisplatin [PMID 27392435]; copper(II) sulfate [PMID 19549813]; coumarin [PMID 35688186]; cyclosporin A [PMID 25562108]; entinostat [PMID 27188386]; hydrogen peroxide [PMID 20044591]; lipopolysaccharide [PMID 35811015]; nickel sulfate [PMID 22714537]; quercetin [PMID 21632981]; resorcinol [PMID 22623647]; silicon dioxide [PMID 25895662]; sulforaphane [PMID 31838189]; sunitinib [PMID 31533062]; tris(2-butoxyethyl) phosphate [PMID 29024780]; urethane [PMID 28818685]; valproic acid [PMID 29154799].
RAB42 is in a complex with RORA.